Pathway figure: Regulatory metabolic pathways of ferroptosis
Paper: Ferroptosis and Cancer: Mitochondria Meet the “Iron Maiden” Cell Death. Anna Martina Battaglia, et al. Cells. 2020 Jun;9(6):1505. PMC7349567, F1
Candidate Homo sapiens genes, from OCR of the figure and alias matching: TF, SLC1A5, HMGCR, GLS, STEAP3, ACSL4, KLHL27, GPX4, SLC3A2, SLC7A11, NCOA4

Caption: Regulatory metabolic pathways of ferroptosis. Metabolic pathways are divided into enzymatic (left panel) and non-enzymatic (right panel) mechanisms as well as into canonical (green dots) and non-canonical (orange dots). (1) Lipid metabolism pathway: AA and other PUFAs derived from lipid bilayers are metabolized by ACSL4 and LPCAT and then oxidized by LOXs to produce L-ROS. (2) FSP1-CoQ10-NADPH pathway: in plasma membrane, FSP1 reduces CoQ10 to ubiquinol which, in turn, blocks lipid peroxidation. (3) Mevalonate pathway: acetyl-CoA is converted to HMG-CoA by HMGCR. HMG-CoA is reduced to mevalonate which, in turn, is converted to IPP. As a result, a selenocysteine residue is added to catalytic center of GPX4. This event leads to GPX4 activation and ferroptosis inhibition. IPP also generates CoQ10, thus entering into the FSP1 pathway. (4) GPX4 pathway: GPX4 catalyzes the reduction of lipid peroxides thus preventing ferroptosis. (5) Glutaminolysis pathway: Extracellular glutamine, internalized through SLC1A5, is converted to glutamate by GLS. (6) Cystine deprivation-induced (CDI) ferroptosis pathways: amino acid antiporter system xc− (composed by SLC3A2 and SLC7A11 subunits) mediates the exchange of extracellular cystine and intracellular glutamate. Cystine is converted in cysteine which, in turn, contributes to GSH production. Cystine deprivation triggers ferroptosis through GSH depletion. (7) Iron metabolism pathway: Fe3+-loaded TF is imported through TFR1. Fe3+ is converted in Fe2+ by STEAP3 and released into cytoplasm via DMT1. Fe2+ participates in Fenton Reaction, producing L-ROS and causing ferroptosis. (8) Ferritinophagy: Ferritin stores iron and reduces Fe2+ in Fe3+, limiting the Fenton Reaction. The NCOA4 binds ferritin mediating its autophagic degradation in a process called ferritinophagy. This mechanism promotes ferroptosis. Abbreviation used: AA, arachidonic acid; PUFAs, polyunsaturated fatty acids; ACSL4, long-chain-fatty-acid—CoA ligase 4; LPCAT, lyso-phosphatidylcholine acyltransferase; LOXs, lipoxygenase; L-ROS, lipid reactive oxygen species, PE, phosphatidylethanolamine; FSP1, ferroptosis-suppressor-protein 1 (also known as AIFM2); CoQ10, coenzyme Q10 (also known as ubiquinone); CoA, coenzyme A; HMGCR, 3-Hydroxy-3-Methylglutaryl-CoA Reductase; IPP, isopentenyl pyrophosphate; GPX4, glutathione peroxidase 4; SLC1A5, Solute Carrier Family 1 Member 5; GLS, glutaminase; CDI, Cystine deprivation-induced; SLC3A2, Solute Carrier Family 3 Member 2; SLC7A11, Solute Carrier Family 7 Member 11; GSH, glutathione; TF, transferrin; TFR1, transferrin receptor; STEAP3, STEAP3 Metalloreductase; DMT1, divalent metal transporter 1; L-ROS, lipid reactive oxygen species; NCOA4, nuclear receptor coactivator 4.
